PUM2 (Homo sapiens): relations recorded in Comparative Toxicogenomics Database
Pathway Commons computed the links between genes from records about chemicals. Many just mean that two genes share a chemical or a treatment in the cited papers.

PUM2 controls expression of MFF [PMID 37406984].
PUM2 has its expression controlled by INS [PMID 28628672].
PUM2 has its state changed by AQP7 [PMID 11972053, 32406909]; AQP9 [PMID 11972053, 19341753, 32406909]; AS3MT [PMID 28537708, 32406909]; CTSL [PMID 23968587, 32406909]; GSTO1 [PMID 16930657, 32406909]; PNP [PMID 12928150, 19248796, 32406909]; SLCO1B1 [PMID 16479312, 32406909].
PUM2 is affected by 3-isobutyl-1-methyl-7H-xanthine [PMID 28628672]; FR900359 [PMID 37730182]; acetylsalicylic acid [PMID 15928584]; aristolochic acid A [PMID 33212167]; arsenite(3-) [PMID 32406909]; benzo[a]pyrene diol epoxide I [PMID 19150397, 26238291]; bisphenol F [PMID 28628672]; cadmium atom [PMID 35301059]; caffeine [PMID 35688186]; copper(II) sulfate [PMID 19549813]; coumarin [PMID 35688186]; cyclosporin A [PMID 25562108]; dexamethasone [PMID 28628672]; doxorubicin [PMID 29803840]; formaldehyde [PMID 20655997]; indometacin [PMID 28628672]; ivermectin [PMID 32959892]; paracetamol [PMID 21420995, 33387578]; ribonucleotide; sunitinib [PMID 31533062]; tert-butyl hydroperoxide [PMID 15336504]; trichostatin A [PMID 28542535]; valproic acid [PMID 23179753, 25979313, 29154799].
PUM2 is in a complex with G3BP1.